Reaction catalysed:
- phenol + NADH + O2 + H(+) = catechol + NAD(+) + H2O
Rhea reactions: phenol + NADH + O2 + H(+) = catechol + NAD(+) + H2O (RHEA:57952)
Cofactors recorded on its proteins: Fe(2+) (1), FAD (1), [2Fe-2S] cluster (1)
Pathways recorded on its proteins:
- Aromatic compound metabolism; phenol degradation (6)

Swiss-Prot proteins (6 in 2 organisms):
- Acinetobacter pittii (strain PHEA-2): mphL (Q7WTJ6)
- Pseudomonas sp. (strain CF600): dmpL (P19730), dmpM (P19731), dmpN (P19732), dmpO (P19733), dmpP (P19734)

This is EC 1.14.13.244, phenol 2-monooxygenase (NADH).
Class: Oxidoreductases (EC 1.-.-.-) > Acting on paired donors, with incorporation or reduction of molecular oxygen. The oxygen incorporated need not be derived from O2 (EC 1.14.-.-) > With NADH or NADPH as one donor, and incorporation of one atom of oxygen (EC 1.14.13.-)
Comments:
- The enzyme, characterized from the bacteria Pseudomonas sp. CF600 and Acinetobacter radioresistens, consists of a multisubunit oxygenease component that contains the active site and a dinuclear iron center, a reductase component that contains FAD and one iron-sulfur cluster, and a regulatory component.
- The reductase component is responsible for transferring electrons from NADH to the dinuclear iron center.
